Thiamine diphosphate biosynthesis in Bacillus pumilus (strain SAFR-032)

Class: Cofactor biosynthesis

Member: Phosphomethylpyrimidine synthase, gene thiC (BPUM_2421), UniProt A8FFR8, EC 4.1.99.17
  5-amino-1-(5-phospho-beta-D-ribosyl)imidazole + S-adenosyl-L-methionine = 4-amino-2-methyl-5-(phosphooxymethyl)pyrimidine + CO + 5'-deoxyadenosine + formate + L-methionine + 3 H(+) [RHEA:24840]
  Cofactors: [4Fe-4S] cluster
  Evidence for the pathway: by sequence model
Member: Thiazole synthase, gene thiG (BPUM_1098), UniProt A8FC15, EC 2.8.1.10
  [ThiS sulfur-carrier protein]-C-terminal-Gly-aminoethanethioate + 2-iminoacetate + 1-deoxy-D-xylulose 5-phosphate = [ThiS sulfur-carrier protein]-C-terminal Gly-Gly + 2-[(2R,5Z)-2-carboxy-4-methylthiazol-5(2H)-ylidene]ethyl phosphate + 2 H2O + H(+) [RHEA:26297]
  Location: Cytoplasm
  Evidence for the pathway: by sequence model
Member: Probable tRNA sulfurtransferase, gene thiI (BPUM_2602), UniProt A8FG94, EC 2.8.1.4
  [ThiI sulfur-carrier protein]-S-sulfanyl-L-cysteine + a uridine in tRNA + 2 reduced [2Fe-2S]-[ferredoxin] + ATP + H(+) = [ThiI sulfur-carrier protein]-L-cysteine + a 4-thiouridine in tRNA + 2 oxidized [2Fe-2S]-[ferredoxin] + AMP + diphosphate [RHEA:24176]
  [ThiS sulfur-carrier protein]-C-terminal Gly-Gly-AMP + S-sulfanyl-L-cysteinyl-[cysteine desulfurase] + AH2 = [ThiS sulfur-carrier protein]-C-terminal-Gly-aminoethanethioate + L-cysteinyl-[cysteine desulfurase] + A + AMP + 2 H(+) [RHEA:43340]
  Location: Cytoplasm
  Function: Catalyzes the ATP-dependent transfer of a sulfur to tRNA to produce 4-thiouridine in position 8 of tRNAs, which functions as a near-UV photosensor. Also catalyzes the transfer of sulfur to the sulfur carrier protein ThiS, forming ThiS-thiocarboxylate. This is a step in the synthesis of thiazole, in the thiamine biosynthesis pathway. The sulfur is donated as persulfide by IscS.
  Evidence for the pathway: by sequence model

Sub-pathway: 4-methyl-5-(2-phosphoethyl)-thiazole from 5-(2-hydroxyethyl)-4-methylthiazole
Step 1 of 1: Hydroxyethylthiazole kinase, gene thiM (BPUM_3484), UniProt A8FIR7, EC 2.7.1.50
  5-(2-hydroxyethyl)-4-methylthiazole + ATP = 4-methyl-5-(2-phosphooxyethyl)-thiazole + ADP + H(+) [RHEA:24212]
  Cofactors: Mg(2+)
  Function: Catalyzes the phosphorylation of the hydroxyl group of 4-methyl-5-beta-hydroxyethylthiazole (THZ).
  Evidence for the pathway: by sequence model

Sub-pathway: thiamine phosphate from 4-amino-2-methyl-5-diphosphomethylpyrimidine and 4-methyl-5-(2-phosphoethyl)-thiazole
Step 1 of 1: Thiamine-phosphate synthase, gene thiE (BPUM_3483), UniProt A8FIR6, EC 2.5.1.3
  2-[(2R,5Z)-2-carboxy-4-methylthiazol-5(2H)-ylidene]ethyl phosphate + 4-amino-2-methyl-5-(diphosphooxymethyl)pyrimidine + 2 H(+) = thiamine phosphate + CO2 + diphosphate [RHEA:47844]
  2-(2-carboxy-4-methylthiazol-5-yl)ethyl phosphate + 4-amino-2-methyl-5-(diphosphooxymethyl)pyrimidine + 2 H(+) = thiamine phosphate + CO2 + diphosphate [RHEA:47848]
  4-methyl-5-(2-phosphooxyethyl)-thiazole + 4-amino-2-methyl-5-(diphosphooxymethyl)pyrimidine + H(+) = thiamine phosphate + diphosphate [RHEA:22328]
  Cofactors: Mg(2+)
  Function: Condenses 4-methyl-5-(beta-hydroxyethyl)thiazole monophosphate (THZ-P) and 2-methyl-4-amino-5-hydroxymethyl pyrimidine pyrophosphate (HMP-PP) to form thiamine monophosphate (TMP).
  Evidence for the pathway: by sequence model
